Organism: Xenopus tropicalis

Receptors in cell-cell communication lists:
crhr1.2: listed by ConnectomeDB2025; PMID 11123370, 11416224, 15450949, 8612563, 9423932
crhr2: listed by ConnectomeDB2025; PMID 11123370, 11416224, 15450949, 8612563, 9423932

Ligand: ucn